Pathway figure: Proposed mechanisms of T3 in promoting liver regeneration
Paper: Mechanisms and Prognostic Assessment Value of Thyroid Hormone in Liver Failure. Hong Zhou, et al. J Clin Transl Hepatol. 2026 May 28;14(5). PMC13247710, F5
Candidate Homo sapiens genes, from OCR of the figure and alias matching: EGFR, SMAD4, ELK1, KLF9

Caption: Upon entering the hepatocyte, T3 binds to its nuclear TR. The activated TR complex orchestrates hepatocyte proliferation through multiple pathways: (1) It activates the Wnt/β-catenin signaling pathway, leading to β-catenin stabilization, nuclear translocation, and subsequent transcription of proliferative genes like CCND1 (cyclin D1). (2) It stimulates the Ras-Raf-MEK-ERK cascade, upregulating transcription factors. (3) It promotes cell cycle progression by upregulating E2F transcription factors and cyclin-CDK complexes, while simultaneously suppressing cell cycle inhibitors (p16, p27) and tumor suppressors (p53, p73), thereby relieving inhibition on CDKs. (4) T3 exerts anti-apoptotic effects by enhancing mitochondrial integrity and reducing ROS production. (5) It antagonizes the TGF-β/SMAD pathway, delaying the termination phase of regeneration. The concerted action of these mechanisms drives the G1 to S phase transition, resulting in robust hepatocyte proliferation and liver regeneration. T3, triiodothyronine; TR, thyroid hormone receptor; EGFR, epidermal growth factor receptor; GTP, guanosine triphosphate; MEK, mitogen-activated protein kinase kinase; ERK, extracellular signal-regulated kinase; TCF, T-cell factor; LEF, lymphoid enhancer-binding factor; CDK, cyclin-dependent kinase; ROS, reactive oxygen species; TGF-β1, transforming growth factor beta 1; KLF9, Krüppel-like factor 9
